LBR: pathway-derived functional interactions
Reactome functional interaction network. Organism: Homo sapiens.

LBR is acted on by [catalysis] CCNB1, CCNB2, CDK1.
LBR is functionally linked, without direction, to [same complex, shared input] KPNB1, MECP2.